Curated chemical-gene interactions, Comparative Toxicogenomics Database
Organism: Homo sapiens

The compound results in increased oxidation of protein:
- PRDX3, TXN2 (PMID 21195754)

The compound results in increased secretion of protein:
- CXCL8 (PMID 39725263)

The compound results in increased expression of protein:
- H2AX (PMID 25130544)

Interactions in context:
- alternariol inhibits the reaction [the compound results in increased secretion of CXCL8 protein] (PMID 39725263)
- deoxynivalenol promotes the reaction [the compound results in increased secretion of CXCL8 protein] (PMID 39725263)
- the compound inhibits the reaction [alternariol results in increased expression of IL10 mRNA] (PMID 39725263)
- the compound results in increased expression of and results in increased phosphorylation of and results in increased activity of RELA protein (PMID 39725263)
- alternariol inhibits the reaction [the compound results in increased activity of RELA protein] (PMID 39725263)
- alternariol inhibits the reaction [the compound results in increased phosphorylation of RELA protein] (PMID 39725263)
- deoxynivalenol promotes the reaction [the compound results in increased activity of RELA protein] (PMID 39725263)
- deoxynivalenol promotes the reaction [the compound results in increased phosphorylation of RELA protein] (PMID 39725263)
- [Cisplatin co-treated with the compound] results in increased expression of RRM2B protein (PMID 20954859)
- [the compound binds to Iron] which results in increased oxidation of TXN2 protein (PMID 21195754)

Effects on cell and tissue processes:
- [the compound co-treated with Gallium] results in increased cell death, in Ovary, Cell Line, Tumor (PMID 21955844)
- [the compound co-treated with Zinc] results in increased cell death, in Ovary, Cell Line, Tumor (PMID 21955844)
- the compound results in increased cell death, in MCF-7 Cells (PMID 25130544)
- the compound results in increased cell death, in HCT116 Cells (PMID 25130544)
- the compound results in increased cell death, in Ovary, Cell Line, Tumor (PMID 21955844, 25130544)
- the compound results in increased cell death, in Lung, Cell Line, Tumor (PMID 25130544)
- Acetylcysteine inhibits the reaction [the compound results in increased cell death], in MCF-7 Cells (PMID 25130544)
- Dithiothreitol inhibits the reaction [the compound results in increased cell death], in MCF-7 Cells (PMID 25130544)
- thioglycerol inhibits the reaction [the compound results in increased cell death], in MCF-7 Cells (PMID 25130544)
- the compound results in decreased cell population proliferation, in HL-60 Cells (PMID 25130544)
- the compound results in decreased cell population proliferation, in Blood, Cell Line, Tumor (PMID 25130544)
- the compound results in decreased cell population proliferation, in MCF-7 Cells (PMID 25130544)
- the compound results in decreased cell population proliferation, in Ovary, Cell Line, Tumor (PMID 25130544)
- the compound results in decreased cell population proliferation, in HCT116 Cells (PMID 25130544)
- the compound results in decreased cell population proliferation, in Lung, Cell Line, Tumor (PMID 25130544)
- Acetylcysteine inhibits the reaction [the compound results in decreased cell population proliferation], in HL-60 Cells (PMID 25130544)
- Cobalt inhibits the reaction [the compound results in decreased cell population proliferation], in HL-60 Cells (PMID 25130544)
- Copper inhibits the reaction [the compound results in decreased cell population proliferation], in HL-60 Cells (PMID 25130544)
- Dithiothreitol inhibits the reaction [the compound results in decreased cell population proliferation], in HL-60 Cells (PMID 25130544)
- Iron inhibits the reaction [the compound results in decreased cell population proliferation], in HL-60 Cells (PMID 25130544)
- Nickel inhibits the reaction [the compound results in decreased cell population proliferation], in HL-60 Cells (PMID 25130544)
- thioglycerol inhibits the reaction [the compound results in decreased cell population proliferation], in HL-60 Cells (PMID 25130544)
- the compound results in increased cellular response to DNA damage stimulus, in HL-60 Cells (PMID 25130544)
- the compound results in increased negative regulation of mitotic cell cycle, in HL-60 Cells (PMID 25130544)
- the compound promotes the reaction [[[Lipopolysaccharides co-treated with IFNG protein] results in increased positive regulation of macrophage activation] which results in increased activity of RELA protein], in THP-1 Cells (PMID 39725263)

Compound: 3-aminopyridine-2-carboxaldehyde thiosemicarbazone (MeSH C078157)
